# C-Jun-amino-terminal kinase-interacting protein 1 (gene MAPK8IP1, UniProt Q9UQF2, HMDBP07747, locus 11p11.2); also called IB-1, Islet-brain 1, JIP-1, JNK MAP kinase scaffold protein 1, JNK-interacting protein 1, Mitogen-activated protein kinase 8-interacting protein 1

Organism: Homo sapiens
Location: Nucleus; Cytoplasm; Cytoplasm; perinuclear region
General function: Involved in kinesin binding
Specific function: The JNK-interacting protein (JIP) group of scaffold proteins selectively mediates JNK signaling by aggregating specific components of the MAPK cascade to form a functional JNK signaling module. Required for JNK activation in response to excitotoxic stress. Cytoplasmic MAPK8IP1 causes inhibition of JNK- regulated activity by retaining JNK in the cytoplasm and inhibiting JNK phosphorylation of c-Jun. May also participate in ApoER2-specific reelin signaling. Directly, or indirectly, regulates GLUT2 gene expression and beta-cell function. Appears to have a role in cell signaling in mature and developing nerve terminals. May function as a regulator of vesicle transport, through interactions with the JNK-signaling components and motor proteins. Functions as an anti-apoptotic protein and whose level seems to influence the beta-cell death or survival response
Domains: SH3_1 (PF00018), PID (PF00640)

## Associated metabolites
Calcium

## References
PMID 9933567, PMID 10574993, PMID 11238452, PMID 11726277, PMID 11912189, PMID 12756254, PMID 11147798, PMID 14507925, PMID 12937412, PMID 10700186